Possible Homo sapiens genes, matched automatically to the figure's text: BAX, BID, EGFR, CDH1, XIAP, PCNA, CCND1

Caption: Schematic illustration of the molecular mechanism underlying the pleiotropic anticancer activity of tetrandrine against GBM cells and GSCs. Besides autophagic cell death induction, tetrandrine not only modulates the expression of pro-apoptotic (Bax and Bid) and anti-apoptotic proteins (Bcl-2, Mcl-1, XIAP), but also directly induces apoptosis-inducing factor (AIF), resulting in apoptosis induction. ROS accumulation, because of tetrandrine-meditated mitochondrial dysfunction, can activate MAPKs (p-38 and JNK) and consequently induce cell death. In addition, tetrandrine suppresses EGFR, VEGF, and their downstream targets, resulting in inhibition of migration/invasion and angiogenesis, as well as cell cycle arrest in GBM cells. Tetrandrine also can suppress the Wnt/β-catenin singling pathway, inhibit the nuclear translocation of β-catenin, and ultimately repress neurosphere formation of GSCs. Importantly, tetrandrine has been reported to inhibit a multidrug resistance protein, P-glycoprotein (P-gp), and consequently reverses multidrug resistances, which are closely linked to poor prognosis of GBM
Paper: Harnessing Arsenic Derivatives and Natural Agents for Enhanced Glioblastoma Therapy. Bo Yuan, et al. Cells. 2024 Dec;13(24). PMC11674460, F6
Pathway figure: The molecular mechanism underlying the pleiotropic anticancer activity of tetrandrine against GBM cells and GSCs
